Clk3: innate immunity interactions
Curated in InnateDB. Organism: Mus musculus.

Zfp322a interacts with Clk3 (physical association; Clk3 dna). chromatin immunoprecipitation array, embryonic stem cell line, PMID 24550733